Curated chemical-gene interactions, Comparative Toxicogenomics Database
Organism: Rattus norvegicus

The compound results in increased expression of mRNA:
- Alpl, Bglap, Col1a2, Tnfrsf11b (PMID 17764702)

The compound results in decreased expression of mRNA:
- Tnfsf11 (PMID 17764702)

Compound: icaritin (MeSH C499403)
